MNXR156139: Endotoxin Synthesis lauroyl transferase

Reaction: KDO 2 lipid A with laurate (MNXM1093282) + acyl carrier protein = Dodecanoyl-[acyl-carrier protein] (MNXM726234) + KDO(2)-lipid IV(A) with laurate (MNXM731019)
Not balanced or not checked.
Compounds:
- KDO 2 lipid A with laurate (MNXM1093282; biggM:lipaB)
- acyl carrier protein (named as in the source reaction)
- Dodecanoyl-[acyl-carrier protein] (MNXM726234; keggC:C05223), C12H23OS*, charge 0, SMILES [*]SC(=O)CCCCCCCCCCC
- KDO(2)-lipid IV(A) with laurate (MNXM731019; biggM:kdo2lipid4L)

The same reaction in each source database:
- BiGG EDTXSB1 (Endotoxin Synthesis lauroyl transferase): Acyl carrier protein + KDO 2  lipid  A   with laurate C108H192N2O39P2 = Dodecanoyl-ACP (n-C12:0ACP) + KDO(2)-lipid IV(A) with laurate
